MNXR163300: CADPR

Reaction: Cyclic adenosine diphosphate ribose(cADPR) + H2O = ADP-beta-D-ribose
Not balanced or not checked.
Compounds:
- Cyclic adenosine diphosphate ribose(cADPR) (MNXM1092640; biggM:cadprib)
- H2O (WATER; mnx:WATER), H2O, charge 0, SMILES [H]O[H]
- ADP-beta-D-ribose (MNXM1104545; chebi:191409), C15H23N5O14P2, charge 0, SMILES NC1=C2N=CN([C@@H]3O[C@H](COP(=O)(O)OP(=O)(O)OC[C@H]4O[C@@H](O)[C@H](O)[C@@H]4O)[C@@H](O)[C@H]3O)C2=NC=N1

The same reaction in each source database:
- BiGG cADPR (CADPR): ADPribose C15H21N5O14P2 = H2O H2O + Cyclic adenosine diphosphate ribose(cADPR)
